microRNA 485
KEGG ortholog K17154
Symbol: MIR485

Functional classification:
- KEGG Orthology (KO) > Brite Hierarchies > Protein families: signaling and cellular processes > Exosome
- KEGG Orthology (KO) > Brite Hierarchies > RNA family > Non-coding RNAs
- Exosome > Exosomal RNA > Exosomal RNA of ovarian cancer cells
- Non-coding RNAs > Small non-coding RNA > Micro RNA

Genes in model organisms:
- Homo sapiens (human): MIR485
- Mus musculus (house mouse): Mir485
- Rattus norvegicus (rat): Mir485

References:
- Sangokoya C et al. Iron-responsive miR-485-3p regulates cellular iron homeostasis by targeting ferroportin. PLoS Genet 9:e1003408 (2013) doi:10.1371/journal.pgen.1003408
